7-alpha-D-Ribosyladenine 5'-phosphate (cpd02680) in ModelSEED biochemistry

formula C10H12N5O7P, charge -2, mass 346.0; SMILES Nc1ncnc2ncn([C@H]3O[C@H](COP(=O)([O-])[O-])[C@@H](O)[C@H]3O)c12; InChIKey NVOIXARBSSLBAS-CRKDRTNXSA-L

Synonyms: 7-(5-phospho-alpha-D-ribosyl)adenine; adenine ribotide phosphate

KEGG C04378; MetaCyc CPD-20826

Formed in:
- Adenine + Nicotinate ribonucleotide <=> H+ + Niacin + 7-alpha-D-Ribosyladenine 5'-phosphate (rxn42051)
Consumed in:
- 7-alpha-D-Ribosyladenine 5'-phosphate + Adenosylcobinamide-GDP <=> H+ + GMP + Coalpha-[alpha-(adenin-9-yl)]-Cobeta-adenosylcobamide 5'-phosphate (rxn43261)